Reactions and enzymes of one metabolic pathway
1. glyphosate + ATP = alpha-D-ribose-1-[N-(phosphonomethyl)glycine] 5-triphosphate + adenine
   enzyme: alpha-D-ribose 1-methylphosphonate 5-triphosphate synthase (EC 2.7.8.37) [Escherichia coli K-12 phnG, phnH, phnI, phnL]
   note: natural substrates
   ids: MetaCyc RXN-17957
2. S-adenosyl-L-methionine + alpha-D-ribose-1-[N-(phosphonomethyl)glycine] 5-phosphate + reduced two electron carrier = 5-phospho-alpha-D-ribose 1,2-cyclic phosphate + sarcosine + 5'-deoxyadenosine + L-methionine + oxidized electron carrier
   enzyme: alpha-D-ribose 1-methylphosphonate 5-phosphate C-P-lyase (EC 4.7.1.1) [Escherichia coli K-12 phnJ]
   note: natural substrates, generic
   ids: MetaCyc RXN-17959
3. alpha-D-ribose-1-[N-(phosphonomethyl)glycine] 5-triphosphate + H2O = alpha-D-ribose-1-[N-(phosphonomethyl)glycine] 5-phosphate + diphosphate + H+
   enzyme: alpha-D-ribose 1-methylphosphonate 5-triphosphate diphosphatase (EC 3.6.1.63) [Escherichia coli K-12 phnM]
   note: natural substrates
   ids: MetaCyc RXN-17958
4. 5-phospho-alpha-D-ribose 1,2-cyclic phosphate + H2O = alpha-D-ribose 1,5-bisphosphate
   enzyme: phosphoribosyl 1,2-cyclic phosphate phosphodiesterase (EC 3.1.4.55) [Escherichia coli K-12 phnP]
   note: natural substrates
   ids: MetaCyc RXN0-6710; BRENDA BR50442
5. ATP + alpha-D-ribose 1,5-bisphosphate = ADP + 5-phospho-alpha-D-ribose 1-diphosphate
   enzyme: ribose 1,5-bisphosphate phosphokinase (EC 2.7.4.23) [Escherichia coli K-12 phnN]
   note: natural substrates
   ids: KEGG R06836; MetaCyc RXN0-1401; BRENDA BR48750,BS384244
6. diphosphate + H2O = 2 phosphate
   enzyme: inorganic diphosphatase (EC 3.6.1.1) [Homo sapiens PPA2, PPA1, LHPP; Mus musculus Ppa2, Ppa1, Lhpp; Saccharomyces cerevisiae S288C PPA2, IPP1; Escherichia coli K-12 ppa; Arabidopsis thaliana PPA1, PPA2, PPA3, PPA4, PPA5, PPA6, PS2, At1g17710, TTM1, TTM2; Bacillus subtilis subsp. subtilis str. 168 ppaC, ppaX]; undecaprenyl-diphosphate phosphatase (EC 3.6.1.27) [Escherichia coli K-12 pgpB, uppP, ybjG; Bacillus subtilis subsp. subtilis str. 168 bcrC, uppP]; dolichyldiphosphatase (EC 3.6.1.43) [Homo sapiens DOLPP1; Mus musculus Dolpp1; Saccharomyces cerevisiae S288C CAX4]; nucleotide diphosphatase (EC 3.6.1.9) [Homo sapiens ASMTL, ENPP1, ENPP3, NUDT15; Mus musculus Enpp1, Enpp3, Nudt15; Saccharomyces cerevisiae S288C NPP1, NPP2, YOR111W; Escherichia coli K-12 yhdE, nudI; Bacillus subtilis subsp. subtilis str. 168 maf]; adenylylsulfatase (EC 3.6.2.1) [Homo sapiens FHIT; Mus musculus Fhit; Arabidopsis thaliana FHIT, HINT1, HINT3, HINT4]; H+-exporting diphosphatase (EC 7.1.3.1) [Arabidopsis thaliana AVP1, AVPL1, AVPL2]; alkaline phosphatase (EC 3.1.3.1) [Homo sapiens ALPP, ALPI, ALPG, ALPL; Mus musculus Iap, Alpg, Alpl; Saccharomyces cerevisiae S288C PHO8; Escherichia coli K-12 phoA; Bacillus subtilis subsp. subtilis str. 168 phoB, phoA, phoD]; phosphoglycolate phosphatase (EC 3.1.3.18) [Homo sapiens PGP; Mus musculus Pgp; Saccharomyces cerevisiae S288C PHO13; Escherichia coli K-12 gph; Arabidopsis thaliana PGLP1A, PGLP1B, PGLP2]; acid phosphatase (EC 3.1.3.2) [Homo sapiens ACP7, ACP5, ACP1, ACP2, ACP3; Mus musculus Acp7, Acp5, Acp1, Acp2, Acp3; Saccharomyces cerevisiae S288C PHO3, PHO5, PHO11, PHO12, DIA3, LTP1; Escherichia coli K-12 aphA; Arabidopsis thaliana PAP10, PAP11, PAP12, PAP13, PAP15, PAP17, PAP18, PAP19, PAP20, PAP21, PAP22, PAP23]
   note: natural substrates
   ids: KEGG R00004; MetaCyc INORGPYROPHOSPHAT-RXN,TRANS-RXN-370; SABIO-RK 76; BRENDA BR22749
7. AMP + diphosphate = adenine + 5-phospho-alpha-D-ribose 1-diphosphate
   enzyme: xanthine phosphoribosyltransferase (EC 2.4.2.22) [Escherichia coli K-12 gpt; Bacillus subtilis subsp. subtilis str. 168 xpt]; adenine phosphoribosyltransferase (EC 2.4.2.7) [Homo sapiens APRT; Mus musculus Aprt; Saccharomyces cerevisiae S288C APT1, APT2; Escherichia coli K-12 apt; Arabidopsis thaliana APT1, APT2, APT3, APT4, APT5; Bacillus subtilis subsp. subtilis str. 168 apt]; hypoxanthine phosphoribosyltransferase (EC 2.4.2.8) [Homo sapiens HPRT1; Mus musculus Hprt1; Saccharomyces cerevisiae S288C HPT1; Escherichia coli K-12 hpt; Bacillus subtilis subsp. subtilis str. 168 hprT]
   note: natural substrates
   ids: KEGG R00190; MetaCyc ADENPRIBOSYLTRAN-RXN; SABIO-RK 80; BRENDA BR47515
Gene names in square brackets are Swiss-Prot proteins with that EC number.

Pathway: glyphosate degradation III (MetaCyc pathway; reactions matched in BKMS-react)